Novel Butein Derivatives Repress DDX3 Expression by Inhibiting PI3K/AKT Signaling Pathway in MCF-7 and MDA-MB-231 Cell Lines
Novel Butein Derivatives Repress DDX3 Expression by Inhibiting PI3K/AKT Signaling Pathway in MCF-7 and MDA-MB-231 Cell Lines. Shailima Rampogu, et al. Front Oncol. 2021;11:712824. PMC8416463, F7

Proposed mechanism of 3b and 3c.
